Source: MiMeDB, the Microbial Metabolites Database

Reactions (main precursor => main product):
Cytidine triphosphate => diphosphate; enzyme: CC-adding tRNA nucleotidyltransferase; found in 8 microbes, among them Aquifex aeolicus, Synechocystis sp. PCC 6803, Bacillus clausii, Thermus thermophilus, Geobacter sulfurreducens, Bacillus halodurans, Deinococcus radiodurans, Schizosaccharomyces pombe; source RHEA
Cytidine triphosphate => diphosphate; enzyme: CC-adding tRNA nucleotidyltransferase; found in 7 microbes, among them Aquifex aeolicus, Synechocystis sp. PCC 6803, Bacillus clausii, Thermus thermophilus, Geobacter sulfurreducens, Bacillus halodurans, Deinococcus radiodurans; source RHEA
Adenosine triphosphate => diphosphate; enzyme: A-adding tRNA nucleotidyltransferase; found in 6 microbes, among them Aquifex aeolicus, Synechocystis sp. PCC 6803, Geobacter sulfurreducens, Bacillus halodurans, Deinococcus radiodurans, Schizosaccharomyces pombe; source RHEA
Adenosine triphosphate => diphosphate; enzyme: A-adding tRNA nucleotidyltransferase; found in 5 microbes, among them Aquifex aeolicus, Synechocystis sp. PCC 6803, Geobacter sulfurreducens, Bacillus halodurans, Deinococcus radiodurans; source RHEA

Reaction type: Nucleotidylation